MNXR145386: L-amino acid ligase (thr-gln)

Reaction: L-threonine (MNXM142) + L-glutamine (MNXM37) + ATP (MNXM3) = ADP (MNXM40333) + Thr-Gln (MNXM732632) + phosphate (MNXM9)
Not balanced or not checked.

The same reaction in each source database:
- ModelSEED rxn09928 (L-amino acid ligase (thr-gln); LAAL38): ATP + L-Glutamine + L-Threonine = ADP + Phosphate + H+ + Thr-Gln
